3-alpha-OH DHP (cpd09544) in ModelSEED biochemistry

formula C21H34O2, charge 0, mass 318.0; SMILES CC(=O)[C@H]1CC[C@H]2[C@@H]3CC[C@H]4C[C@H](O)CC[C@]4(C)[C@H]3CC[C@]12C; InChIKey AURFZBICLPNKBZ-SYBPFIFISA-N

Synonyms: (3alpha,5alpha)-3-hydroxypregnan-20-one; 3-alpha-Hydroxy-5-alpha-pregnan-20-one; 3alpha,5alpha-THP; 3alpha,5alpha-tetrahydroprogesterone; 3alpha-Hydroxy-5alpha-pregnan-20-one; 3alpha-OH DHP; 3alpha-hydroxy-5alpha-dihydroprogesterone; 3alpha-hydroxy-5alpha-pregnan-20-one

KEGG C13712; MetaCyc CPD-23962; ChEBI 50169

Formed in:
- NADPH + H+ + 5alpha-Pregnane-3,20-dione <=> NADP + 3-alpha-OH DHP (rxn14124, EC 1.1.1.213)
- NADP + Allopregnane-3alpha,20alpha-diol <=> NADPH + H+ + 3-alpha-OH DHP (rxn14179, EC 1.1.1.149)
Consumed in:
- NAD + 3-alpha-OH DHP <=> NADH + H+ + 5alpha-Pregnane-3,20-dione (rxn51469)
- 3-alpha-OH DHP + NAD-P-OR-NOP <=> H+ + 5alpha-Pregnane-3,20-dione + NADH-P-OR-NOP (rxn59891)